Pathway: L-methionine biosynthesis via de novo pathway
Organism: Burkholderia cenocepacia (strain HI2424)

Class: Amino-acid biosynthesis

Sub-pathway: L-methionine from L-homocysteine (MetE route)
Step 1 of 1: 5-methyltetrahydropteroyltriglutamate--homocysteine methyltransferase, gene metE (Bcen2424_5286), UniProt A0B2Z3, EC 2.1.1.14
  5-methyltetrahydropteroyltri-L-glutamate + L-homocysteine = tetrahydropteroyltri-L-glutamate + L-methionine [RHEA:21196]
  Cofactors: Zn(2+)
  Evidence for the pathway: by sequence model

Sub-pathway: O-succinyl-L-homoserine from L-homoserine
Step 1 of 1: Homoserine O-succinyltransferase, gene metXS (Bcen2424_3099), UniProt A0KBH0, EC 2.3.1.46
  L-homoserine + succinyl-CoA = O-succinyl-L-homoserine + CoA [RHEA:22008]
  Location: Cytoplasm
  Evidence for the pathway: by sequence model
